# ammonia:ferricytochrome-c oxidoreductase
KEGG reaction R05712

Equation:
Ammonia + 2 H2O + 6 Ferricytochrome c <=> Nitrite + 6 Ferrocytochrome c + 6 H+

Compounds:
H2O (C00001, H2O)
Ammonia (C00014, NH3)
H+ (C00080, H)
Nitrite (C00088, HNO2)
Ferricytochrome c (C00125, C42H44FeN8O8S2R4)
Ferrocytochrome c (C00126, C42H44FeN8O8S2R4)

Substrate-product pairs:
Ferricytochrome c / Ferrocytochrome c (RC00016)
Ammonia / Nitrite (RC00176)

Pathways:
Nitrogen metabolism (map00910)
Metabolic pathways (map01100)
Microbial metabolism in diverse environments (map01120)
Nitrogen cycle (map01310)

Modules:
Dissimilatory nitrate reduction, nitrate => ammonia (M00530)

Enzymes:
nitrite reductase (cytochrome (EC 1.7.2.2)

Orthologs:
nitrite reductase (cytochrome c-552) (nrfA, K03385): E. coli nrfA
cytochrome c-type biogenesis protein NrfE (nrfE, K04016): E. coli nrfE
cytochrome c nitrite reductase small subunit (nrfH, K15876)

Cross-references:
RHEA: 13092
